Text mining of the figure suggests these Homo sapiens genes: GDF15, RMC1, MAP3K7, NR2C2, NFKB1, RELA, RELB, REL, NFKB2, SEMA6A

Caption: The mechanism underlying sustained activation of NF-κB signaling associated with MIC-1 in intestinal epithelial cells infected with EPEC. EPEC infection can trigger prolonged NF-κB activation. Although the bacteria can regulate transient NF-κB activation and cytokine production via a type III secretion system during the early infection period, it extends p65 activation in a MIC-1-linked signaling pathway, which contributes to epithelial survival from bacteria-induced apoptotic death.
Paper: Prolonged NF-κB Activation by a Macrophage Inhibitory Cytokine 1-Linked Signal in Enteropathogenic Escherichia coli-Infected Epithelial Cells. Hye Jin Choi, et al. Infect Immun. 2013 Jun;81(6):1860-1869. PMC3676000, F8
Pathway figure: The mechanism underlying sustained activation of NFKB signaling associated with MIC-1 in intestinal epithelial cells infected with EPEC
